SYT3 (synaptotagmin III)
Signalling relations curated in SPIKE. Organism: Homo sapiens.

- Interacts with: AP2A1 (IP) [PMID 16189514]